Pathway: dTTP biosynthesis
Organism: Bacillus thuringiensis subsp. konkukian (strain 97-27)

Class: Pyrimidine metabolism

Member: Thymidylate synthase, gene thyA (BT9727_2020), UniProt Q6HJC7, EC 2.1.1.45
  dUMP + (6R)-5,10-methylene-5,6,7,8-tetrahydrofolate = 7,8-dihydrofolate + dTMP [RHEA:12104]
  Location: Cytoplasm
  Function: Catalyzes the reductive methylation of 2'-deoxyuridine-5'-monophosphate (dUMP) to 2'-deoxythymidine-5'-monophosphate (dTMP) while utilizing 5,10-methylenetetrahydrofolate (mTHF) as the methyl donor and reductant in the reaction, yielding dihydrofolate (DHF) as a by-product. This enzymatic reaction provides an intracellular de novo source of dTMP, an essential precursor for DNA biosynthesis.
  Evidence for the pathway: by sequence model
